# Rex1 regulon

Organism: Thermotoga lettingae TMO
Source: RegPrecise 3
Regulator type: Transcription factor
Regulation mode: repressor
Size: 7 genes in 1 operons
Method: comparative genomics reconstruction; positions are relative to the first gene's start codon

Regulated operons:
- TM1420-TM1421-TM1423-hydC-hydB-hydA-rex1. Site: TCGTGAAATAAATAACGA at 32 (score 6.1). Genes: TM1420 (Tlet_0957): Fe-hydrogenase, thioredoxin subunit, 2Fe-2S cluster binding protein; TM1421 (Tlet_0956): Fe-hydrogenase, 2Fe-2S iron-sulfur cluster binding protein; TM1423 (Tlet_0955): predicted protein serine/threonine phosphatase; hydC (Tlet_0954): Fe-hydrogenase, gamma subunit, FeS cluster containing; hydB (Tlet_0953): Fe-hydrogenase, beta subunit, FeS cluster, FMN, NAD(P)H dehydrogenase activity; hydA (Tlet_0952): Fe-hydrogenase, alpha subunit, FeS cluster, hydrogenase activity; rex1 (Tlet_0951): Redox sensitive transcriptional regulator paralog, Rex family.

Biological process: Energy metabolism
Effector: NADH
Regulator family: Rex
Regulator locus tag: Tlet_0951
Regulog: Rex1 - Thermotogales
